Receptor: OPN3
Organism: Homo sapiens
Protein name: Opsin-3

Ligands in cell-cell communication lists:
- (-)-Morphine: listed by MetaLinksDB; metabolite binding; score 382
- 2-Arachidonyl Glycerol ether: listed by MetaLinksDB; metabolite binding; score 205
- Acetaldehyde: listed by MetaLinksDB; metabolite binding; score 322
- Adenosine: listed by MetaLinksDB; metabolite binding; score 237
- Alfentanil: listed by MetaLinksDB; metabolite binding; score 273
- Amitriptyline: listed by MetaLinksDB; metabolite binding; score 286
- Amoxapine: listed by MetaLinksDB; metabolite binding; score 214
- Amphetamine: listed by MetaLinksDB; metabolite binding; score 275
- Anandamide: listed by MetaLinksDB; metabolite binding; score 211
- Carvedilol: listed by MetaLinksDB; metabolite binding; score 274
- Chlorpromazine: listed by MetaLinksDB; metabolite binding; score 267
- Ciprofloxacin: listed by MetaLinksDB; metabolite binding; score 282
- Clenbuterol: listed by MetaLinksDB; metabolite binding; score 276
- Cyclohexylamine: listed by MetaLinksDB; metabolite binding; score 307
- D-Mannose: listed by MetaLinksDB; metabolite binding; score 322
- Desipramine: listed by MetaLinksDB; metabolite binding; score 280
- Dopamine: listed by MetaLinksDB; metabolite binding; score 274
- Glycine: listed by MetaLinksDB; metabolite binding; score 283
- Histamine: listed by MetaLinksDB; metabolite binding; score 374; metabolite activation
- Norepinephrine: listed by MetaLinksDB; metabolite binding; score 249
- Nortriptyline: listed by MetaLinksDB; metabolite binding; score 286
- Oxymetazoline: listed by MetaLinksDB; metabolite binding; score 270
- PA(16:0/16:0): listed by MetaLinksDB; metabolite binding; score 322
- PE(16:0/16:0): listed by MetaLinksDB; metabolite binding; score 322
- Palmitic acid: listed by MetaLinksDB; metabolite binding; score 467; metabolite activation
- Polyoxyethylene 40 monostearate: listed by MetaLinksDB; metabolite binding; score 287
- Prazosin: listed by MetaLinksDB; metabolite binding; score 366
- Prostaglandin E1: listed by MetaLinksDB; metabolite binding; score 271
- Prostaglandin E2: listed by MetaLinksDB; metabolite binding; score 309
- Retinal: listed by MetaLinksDB; metabolite binding; score 397
- Serotonin: listed by MetaLinksDB; metabolite binding; score 310
- Tamsulosin: listed by MetaLinksDB; metabolite binding; score 325
- Thioproperazine: listed by MetaLinksDB; metabolite binding; score 275
- Thymidine: listed by MetaLinksDB; metabolite binding; score 205
- Trazodone: listed by MetaLinksDB; metabolite binding; score 209
- Trehalose: listed by MetaLinksDB; metabolite binding; score 322
- Valsartan: listed by MetaLinksDB; metabolite binding; score 417; metabolite activation
- beta-Ionone: listed by MetaLinksDB; metabolite binding; score 322